Automatic matches of the figure's words to Homo sapiens gene names (unchecked): LGR5, LRP6, LRP5, ROR2, ROR1, ZNRF3, RNF43, DAAM1, RAC1, GSK3B, CTNNB1, RHOA, CDC42, ATF2, JUN, APC
Automatic matches of the figure's words to Mus musculus gene names (unchecked): Lgr5, Lrp6, Lrp5, Ror2, Ror1, Znrf3, Rnf43, Daam1, Rac1, Gsk3b, Ctnnb1, Rhoa, Cdc42, Atf2, Jun, pcp, Apc

Caption: General view of canonical and non-canonical Wnt signaling. The switch of the canonical Wnt/β-catenin signaling pathway depends on the subcellular location of β-catenin. The stability of β-catenin is controlled by the destruction complex, consisting of AXIN, APC, CK1, and GSK3. In the absence of WNT ligands, cytoplasmic β-catenin is first phosphorylated by CK1 at Ser45 residue, followed by GSK3 phosphorylation at the Thr41, Ser37, and Ser33 residues. Next, the phosphorylated motif of β-catenin acts as a docking site for βTrCP, which induces the final ubiquitin-mediated degradation of β-catenin (Wnt off). When WNT ligands bind to Frizzled receptors (FZDs) and low density lipoprotein receptor-related protein co-receptor 5/6 (LRP 5/6), the destruction complex is recruited to the plasma membrane, triggering the translocation of β-catenin into the nucleus and activating its downstream target genes via binding directly to the TCF/LEF transcription factor family (Wnt on). Wnt/PCP signaling involves the triggering of a cascade that contains small GTPases RHOA (transforming protein RhoA) and Ras-related C3 botulinum toxin substrate 1 (RAC1), activating Rho-associated protein kinases (ROCKs) and JUN N-terminal kinases, respectively. Wnt/Ca2+signaling involves the activation of phospholipase C, which in turn triggers the release of Ca2+ from intracellular stores and the activation of effectors such as calcium- or calmodulin-dependent protein kinase II, protein kinase C, and calcineurin (CaN). Next, CaN activates the nuclear factor of activated T cells, activating the transcription of downstream target genes.
Paper: Targeting Wnt Signaling for Gastrointestinal Cancer Therapy: Present and Evolving Views. Moon Jong Kim, et al. Cancers (Basel). 2020 Dec;12(12):3638. PMC7761926, F1
Pathway figure: General view of canonical and non-canonical Wnt signaling
